SynGO synapse annotation of Rab5b
GO-CAM causal activity model. Organism: Rattus norvegicus.
Rationale: Rab5B was identified on highly purified synaptic vesicles using mass spectrometry by two separate studies (Pavlos et al., 2010; Takamori et al., 2006).. Experimental description: Legend to Table 1. "Complete survey of the rat SV Rabome"

Annotated activities:
1. activity of Rab5b [cell fractionation, mass spectrometry: PMID 20926670]
   occurs in: synaptic vesicle membrane (part of cerebral hemisphere) [PMID 20926670]

Gene products: Rab5b